valbenazine
Homo sapiens, Comparative Toxicogenomics Database, MeSH C000603978

Valbenazine results in decreased activity of protein:
- SLC18A2 (PMID 30724115)
